Reaction: D-glyceraldehyde 3-phosphate + 3-APADP + H2O = APADPH + (2R)-3-phosphoglycerate
Not balanced or not checked.

The same reaction in each source database:
- SABIO-RK: D-Glyceraldehyde 3-phosphate + H2O + 3-APADP+ = Glycerate 3-phosphate + H+ + APADPH

Names: glyceraldehyde-3-phosphate dehydrogenase (NADP(+))
EC numbers: 1.2.1.9 (glyceraldehyde-3-phosphate dehydrogenase (NADP(+)))
Source identifiers: SABIO-RK 13943
MetaNetX MNXR132482
